Organism: Latilactobacillus sakei subsp. sakei (strain 23K) (Lactobacillus sakei subsp. sakei)

Sub-pathway: D-ribose 5-phosphate from beta-D-ribopyranose
Step 1 of 2: D-ribose pyranase, gene rbsD (LCA_0201), UniProt Q38Z79, EC 5.4.99.62
  beta-D-ribopyranose = beta-D-ribofuranose [RHEA:25432]
  Location: Cytoplasm
  Function: Catalyzes the interconversion of beta-pyran and beta-furan forms of D-ribose.
  Evidence for the pathway: by sequence model

Pathway: D-ribose degradation (carbohydrate metabolism) in Latilactobacillus sakei subsp. sakei (strain 23K) (Lactobacillus sakei subsp. sakei).
